MNXR105310: 2-oxoglutarate dehydrogenase E1 component Citrate cycle (TCA cycle)

Reaction: 2-oxoglutarate (MNXM1368744) + 5 H(+) (MNXM1) + thiamine diphosphate (MNXM256) = CO2 (MNXM13) + 3-carboxy-1-hydroxypropylthiamine diphosphate (MNXM3480)
Mass and charge balanced.
Compounds:
- 2-oxoglutarate (MNXM1368744; chebi:16810), C5H4O5, charge -2, SMILES O=C([O-])CCC(=O)C(=O)[O-]
- H(+) (MNXM1; mnx:PROTON), H, charge 1, SMILES [H+]
- thiamine diphosphate (MNXM256; chebi:58937), C12H16N4O7P2S, charge -2, SMILES CC1=NC(N)=C(C[N+]2=CSC(CCOP(=O)([O-])OP(=O)([O-])[O-])=C2C)C=N1
- CO2 (MNXM13; chebi:16526), CO2, charge 0, SMILES O=C=O
- 3-carboxy-1-hydroxypropylthiamine diphosphate (MNXM3480; chebi:1463), C16H25N4O10P2S, charge 1, SMILES CC1=NC(N)=C(C[N+]2=C(C(O)CCC(=O)O)SC(CCOP(=O)(O)OP(=O)(O)O)=C2C)C=N1
EC numbers: 1.2.4.2 (oxoglutarate dehydrogenase (succinyl-transferring))

The same reaction in each source database:
- BiGG r0163 (2-oxoglutarate dehydrogenase E1 component Citrate cycle (TCA cycle)): CO2 CO2 + 3-Carboxy-1-hydroxypropyl-ThPP = 2-Oxoglutarate + H+ + Thiamine diphosphate
- KEGG R00621: 2-Oxoglutarate + Thiamin diphosphate <=> 3-Carboxy-1-hydroxypropyl-ThPP + CO2
- SABIO-RK 243: Thiamine diphosphate + 2-Oxoglutarate = CO2 + 3-Carboxy-1-hydroxypropyl-ThPP
- ModelSEED rxn00441 (R00621; 2-Oxoglutarate:Thiamin diphosphate 2-oxidoreductase(decarboxylating; 2-oxoglutarate dehydrogenase E1 component, putative / oxoglutarate decarboxylase, putative / alpha-ketoglutaric dehydrogenase, putative; and acceptor-succinylating)): 2-Oxoglutarate + TPP + H+ = CO2 + 3-Carboxy-1-hydroxypropyl-ThPP
- ModelSEED rxn31217 (2-oxoglutarate dehydrogenase E1 component, putative / oxoglutarate decarboxylase, putative / alpha-ketoglutaric dehydrogenase, putative; 2-Oxoglutarate:Thiamin diphosphate 2-oxidoreductase(decarboxylating; R_R00621_m; and acceptor-succinylating)): 2-Oxoglutarate + TPP + H+ = CO2 + 3-Carboxy-1-hydroxypropyl-ThPP
- VMH r0163: h + 2-Oxoglutarate + Thiamine diphosphate => Carbon dioxide + 3-Carboxy-1-hydroxypropyl-ThPP
- VMH r0163c: h + 2-Oxoglutarate + Thiamine diphosphate => Carbon dioxide + 3-Carboxy-1-hydroxypropyl-ThPP
